Organism: Leuconostoc mesenteroides subsp. mesenteroides (strain ATCC 8293 / DSM 20343 / BCRC 11652 / CCM 1803 / JCM 6124 / NCDO 523 / NBRC 100496 / NCIMB 8023 / NCTC 12954 / NRRL B-1118 / 37Y)

Sub-pathway: D-glyceraldehyde 3-phosphate and glycerone phosphate from D-glucose
Step 2 of 4: Glucose-6-phosphate isomerase, gene pgi (LEUM_0355), UniProt Q03Z94, EC 5.3.1.9
  alpha-D-glucose 6-phosphate = beta-D-fructose 6-phosphate [RHEA:11816]
  Location: Cytoplasm
  Function: Catalyzes the reversible isomerization of glucose-6-phosphate to fructose-6-phosphate.
  Evidence for the pathway: by sequence model

Sub-pathway: pyruvate from D-glyceraldehyde 3-phosphate
Step 2 of 5: Phosphoglycerate kinase, gene pgk (LEUM_1921), UniProt Q03UX8, EC 2.7.2.3
  (2R)-3-phosphoglycerate + ATP = (2R)-3-phospho-glyceroyl phosphate + ADP [RHEA:14801]
  Location: Cytoplasm
  Evidence for the pathway: by sequence model
Step 4 of 5: Enolase, gene eno (LEUM_0240), UniProt Q03ZK4, EC 4.2.1.11
  (2R)-2-phosphoglycerate = phosphoenolpyruvate + H2O [RHEA:10164]
  Cofactors: Mg(2+)
  Location: Cytoplasm. Secreted. Cell surface
  Function: Catalyzes the reversible conversion of 2-phosphoglycerate (2-PG) into phosphoenolpyruvate (PEP). It is essential for the degradation of carbohydrates via glycolysis.
  Evidence for the pathway: by sequence model

Pathway: glycolysis (carbohydrate degradation) in Leuconostoc mesenteroides subsp. mesenteroides (strain ATCC 8293 / DSM 20343 / BCRC 11652 / CCM 1803 / JCM 6124 / NCDO 523 / NBRC 100496 / NCIMB 8023 / NCTC 12954 / NRRL B-1118 / 37Y).
